RGS7 (regulator of G-protein signaling 7)
Signalling relations curated in SPIKE. Organism: Homo sapiens.

- Interacts with: CRK [PMID 17474147]; GNAO1 (IP) [PMID 16189514]; PLCG1 [PMID 17474147]; GNAI1 (IP) [PMID 16189514]; GNAZ (IP) [PMID 16189514]